Enzyme: Transferred to 4.2.3.9
EC 2.5.1.40
Class: Transferases > Transferring alkyl or aryl groups, other than methyl groups > Transferring alkyl or aryl groups, other than methyl groups (only sub-subclass identified to date)

[Comment]
Transferred entry: aristolochene synthase. Now EC 4.2.3.9, aristolochene synthase

[History]
EC 2.5.1.40 created 1992, deleted 1999
